# receptor protein-tyrosine kinase
KEGG ortholog K08252
EC: 2.7.10.1

Functional classification
  KEGG Orthology (KO) > Not Included in Pathway or Brite > Unclassified: metabolism > Enzymes with EC numbers
  Enzymes > 2. Transferases > 2.7  Transferring phosphorus-containing groups > 2.7.10  Protein-tyrosine kinases > 2.7.10.1  receptor protein-tyrosine kinase

Genes in model organisms
  Drosophila melanogaster (fruit fly): Ack, Drl-2, Tie
  Caenorhabditis elegans (nematode): cam-1, hir-1, F11E6.8, kin-16

Cross-references
  GO: 0004713

References
  George SE et al. The VAB-1 Eph receptor tyrosine kinase functions in neural and epithelial morphogenesis in C. elegans. Cell 92:633-43 (1998) PMID:9506518
